A pathway in Homo sapiens.

How the pathway is wired:
- TP53 inhibits RB1CC1 (PMID 21775823)
- RB1CC1 inhibits PTK2 (PMID 12221124)
- RB1CC1 inhibits PTK2B (PMID 10769033)
- RB1CC1 binds WDR45B (PMID 28561066)
- RB1CC1 stimulates MAP3K5 (PMID 17015619)
- RB1CC1 stimulates ATG16L1 (PMID 23392225)
- RB1CC1 binds ATG101:Autophagy initiation complex:ULK1:ATG13:RB1CC1 complex
- WDR45B stimulates ATG101:Autophagy initiation complex:ULK1:ATG13:RB1CC1 complex (PMID 28561066)
- MAP3K5 stimulates TNF (PMID 17015619)
- MAP3K5 stimulates TRAF2 (PMID 17015619)
- ATG16L1 stimulates ATG101:Autophagy initiation complex:ULK1:ATG13:RB1CC1 complex (PMID 24954904, 23262492)
- (GABARAPL2, GABARAP, GABARAPL1) stimulates ATG101:Autophagy initiation complex:ULK1:ATG13:RB1CC1 complex (PMID 23043107)
- RB1 -> RB1 (transcription/translation) (stimulated by RB1CC1; PMID 14533007)

Members (16): PTK2B, ATG101, TP53, TNF, TRAF2, GABARAPL2, RB1, RB1CC1, ULK1, MAP3K5, GABARAP, ATG16L1, ATG13, PTK2, WDR45B, GABARAPL1

This is the pathway: 8q11.23 (RB1CC1) copy number variation
Organism: Homo sapiens. WikiPathways WP5412.
Classified as: regulatory pathway; disease pathway; autophagy pathway; schizophrenia

RB1CC1, located on chromosome 8q11.23, is mainly involved in autophagy regulation. A loss of function or mutation in the gene can result in increased risk for schizophrenia (Degenhardt et al. 2013).

Notes on components:
- Autophagy initiation complex: Complex portal
References:
- Gan B et al. (2006) Role of FIP200 in cardiac and liver development and its regulation of TNFalpha and TSC-mTOR signaling pathways. J Cell Biol. PMID 17015619
- Alemu EA et al. (2012) ATG8 family proteins act as scaffolds for assembly of the ULK complex: sequence requirements for LC3-interacting region (LIR) motifs. J Biol Chem. PMID 23043107
- Ueda H et al. (2000) Suppression of Pyk2 kinase and cellular activities by FIP200. J Cell Biol. PMID 10769033
- Morselli E et al. (2011) p53 inhibits autophagy by interacting with the human ortholog of yeast Atg17, RB1CC1/FIP200. Cell Cycle. PMID 21775823
- Abbi S et al. (2002) Regulation of focal adhesion kinase by a novel protein inhibitor FIP200. Mol Biol Cell. PMID 12221124
- Gammoh N et al. (2013) Interaction between FIP200 and ATG16L1 distinguishes ULK1 complex-dependent and -independent autophagy. Nat Struct Mol Biol. PMID 23262492
- Nishimura T et al. (2013) FIP200 regulates targeting of Atg16L1 to the isolation membrane. EMBO Rep. PMID 23392225
- Bakula D et al. (2017) WIPI3 and WIPI4 β-propellers are scaffolds for LKB1-AMPK-TSC signalling circuits in the control of autophagy. Nat Commun. PMID 28561066
- Kontani K et al. (2003) RB1CC1 suppresses cell cycle progression through RB1 expression in human neoplastic cells. Int J Mol Med. PMID 14533007
- Degenhardt F et al. (2013) Duplications in RB1CC1 are associated with schizophrenia; identification in large European sample sets. Transl Psychiatry. PMID 26151896
- Dooley HC et al. (2014) WIPI2 links LC3 conjugation with PI3P, autophagosome formation, and pathogen clearance by recruiting Atg12-5-16L1. Mol Cell. PMID 24954904